Organism: Homo sapiens
Assembly: Homooligomer

Components:
1. APP processed chain (Amyloid-beta precursor protein, UniProt P05067-PRO_0000000093)

Disease: Alzheimers disease [MONDO:0004975]: a progressive, neurodegenerative disease characterized by loss of function and death of nerve cells in several areas of the brain leading to loss of cognitive function such as memory and language, starting in late middle age or in old age. Marked histologically by the degeneration of brain neurons especially in the cerebral cortex and by the presence of neurofibrillary tangles and plaques containing beta-amyloid.
Evidence: biological system reconstruction evidence based on paralogy evidence used in manual assertion (ECO:0005546)
References: PMID 23106396, PMID 26719327, PMID 26898943, PMID 18568035, PMID 28197076, PMID 21593310, PMID 22820466, PMID 19242475, PMID 18216187, PMID 15190117, PMID 22179788

Complex: Amyloid-beta protein 40 oligomeric complex
Complex Portal accession: CPX-1180
Also called: ADDL complex; pre-fibrillar amyloid-beta oligomer; prefibrillar amyloid-beta oligomer; Type 2 amyloid-beta oligomer; fibrillar amyloid-beta oligomer; Annular protofibril complex; Amyloid-beta fibrils; beta-amyloid protein 40 homooligomer; beta-amyloid protein 40 complex; beta-amyloid-40 complex; beta amyloid protein 40 complex; amyloid-beta-40 complex; amyloid beta protein 40 complex; amyloid-beta protein 40 homooligomer; amyloid-beta-40 homooligomer; amyloid beta protein 40 homooligomer; beta-amyloid-40 heterooligomer; beta amyloid protein 40 homooligomer; Abeta protein 40 complex; Type 1 amyloid-beta oligomer

Protein complex involved in modulation of signaling and synaptic function in the brain, predominantly in the cerebral cortex and hippocampus. May have a role in depressing synaptic activity thus preventing excitotoxicity. Influences synaptic plasticity through various receptors, including NMDAR, mGluR and alpha7 nicotinic acetylcholine receptors (CPX-236). Mediates dendritic spine loss leading to decreased synapse density, inhibition of long-term potentiation (LTP), enhancement of long-term depression (LTD), excessive calcium influx, mitochondrial impairment, endoplasmic reticulum stress and activation of apoptotic processes. May bind plasma membrane lipids affecting their stability and leading to cytotoxicity. May affect metal ion homeostasis by chelating synaptic copper, zinc or iron ions. Mostly found in the extracellular space with a small proportion occurring as membrane-bound species. Dimers (CPX-1069) and oligomers of soluble amyloid-beta peptides are the main pathogenic species linked to Alzheimer's disease. Cellular prion protein (PrPC/PRNP, P04156) binds amyloid-beta oligomers mediating their synaptic dysfunction. Insoluble fibrils and plaques form during the latter stages of the disease. Chaperones, such as alphaB-crystallins or clusterin (P10909), bind to misfolded oligomeric species and form long-lived complexes, thereby preventing both their further growth into fibrils and their dissociation into synaptotoxic dimers. Amyloid-beta peptide may act as transcription factor for its own precursor protein APP and its cleavage enzyme BACE1 (P56817) initiating a positive feedback mechanism that ultimately leads to amyloidogenesis and Alzheimer's disease.

Properties: Many forms of amyloid-beta oligomers exist in a dynamic equilibrium: from low-n amyloid-beta oligomer complexes such as dimers and trimers to high-n amyloid-beta oligomer complexes, such as pre-fibrilar and fibrilar oligomers to inactive fibrils. Pre-fibrilar oligomers form random coils and beta-turns and fibrils and oligomeric fibrils form anti-parallel beta-sheets. The oligomers are inherently thermodynamically more stable than the dimers.

Gene Ontology: metal ion binding (GO:0046872); amyloid-beta complex (GO:0106003); extracellular space (GO:0005615); plasma membrane (GO:0005886); negative regulation of dendritic spine maintenance (GO:1902951); positive regulation of long term synaptic depression (GO:1900454); negative regulation of long-term synaptic potentiation (GO:1900272)